microRNA: hsa-miR-3186-5p
Species: Homo sapiens
Database: miRTarBase
Content: experimentally tested microRNA to target interactions; genes are those of the organism named

Weak evidence from HITS-CLIP, PMID 23313552 (2):
ORAI2, TMEM127

Weak evidence from HITS-CLIP, PMID 23824327 (1):
- GOLGA3 (golgin A3)

Weak evidence from PAR-CLIP, PMID 20371350 (1):
ZNF431

Weak evidence from PAR-CLIP, PMID 22012620 (1):
TPM4

Weak evidence from PAR-CLIP, PMID 22291592 (2):
MYBBP1A, ZNF641

Weak evidence from PAR-CLIP, PMID 23446348 (10):
- GGA2 (golgi associated, gamma adaptin ear containing, ARF binding protein 2)
- TSLIG2 (tRNA splicing ligase complex subunit 2)
- CCDC30 (coiled-coil domain containing 30)
- ARLN (allregulin)
- F2RL3 (F2R like thrombin or trypsin receptor 3)
- COX19 (cytochrome c oxidase assembly factor COX19)
- TTLL12 (tubulin tyrosine ligase like 12)
- SLC25A15 (solute carrier family 25 member 15)
- MFN1 (mitofusin 1)
- SDHAF1 (succinate dehydrogenase complex assembly factor 1)

Weak evidence from PAR-CLIP, PMID 23592263 (1):
RTN4R

Weak evidence from PAR-CLIP, PMID 23708386 (1):
- OTUB2 (OTU deubiquitinase, ubiquitin aldehyde binding 2)

Weak evidence from PAR-CLIP, PMID 27292025 (1):
FKTN
